TAK-875
Type: chemical
Organism: Homo sapiens
Identifier: CID:24857286

Targets:
1. TAK-875 (chemical) up-regulates FFAR1 by chemical activation. Other